Organism: Yersinia pseudotuberculosis serotype IB (strain PB1/+)

Sub-pathway: L-valine from pyruvate
Step 2 of 4: Ketol-acid reductoisomerase (NADP(+)), gene ilvC (YPTS_0154), UniProt B2JZH8, EC 1.1.1.86
  (2R)-2,3-dihydroxy-3-methylbutanoate + NADP(+) = (2S)-2-acetolactate + NADPH + H(+) [RHEA:22068]
  (2R,3R)-2,3-dihydroxy-3-methylpentanoate + NADP(+) = (S)-2-ethyl-2-hydroxy-3-oxobutanoate + NADPH + H(+) [RHEA:13493]
  Cofactors: Mg(2+)
  Evidence for the pathway: by sequence model
Step 3 of 4: Dihydroxy-acid dehydratase, gene ilvD (YPTS_0146), UniProt B2JZH0, EC 4.2.1.9
  (2R)-2,3-dihydroxy-3-methylbutanoate => 3-methyl-2-oxobutanoate + H2O [RHEA:24809]
  (2R,3R)-2,3-dihydroxy-3-methylpentanoate => (S)-3-methyl-2-oxopentanoate + H2O [RHEA:27694]
  Cofactors: [2Fe-2S] cluster, Mg(2+)
  Evidence for the pathway: by sequence model

Pathway: L-valine biosynthesis (amino-acid biosynthesis) in Yersinia pseudotuberculosis serotype IB (strain PB1/+).
